L-isoleucine biosynthesis in Bacillus cereus (strain ATCC 10987 / NRS 248)

Class: Amino-acid biosynthesis

Sub-pathway: L-isoleucine from 2-oxobutanoate
Step 2 of 4: Ketol-acid reductoisomerase (NADP(+)) 1, gene ilvC1 (BCE_1519), UniProt Q73BA1, EC 1.1.1.86
  (2R)-2,3-dihydroxy-3-methylbutanoate + NADP(+) = (2S)-2-acetolactate + NADPH + H(+) [RHEA:22068]
  (2R,3R)-2,3-dihydroxy-3-methylpentanoate + NADP(+) = (S)-2-ethyl-2-hydroxy-3-oxobutanoate + NADPH + H(+) [RHEA:13493]
  Cofactors: Mg(2+)
  Function: Involved in the biosynthesis of branched-chain amino acids (BCAA). Catalyzes an alkyl-migration followed by a ketol-acid reduction of (S)-2-acetolactate (S2AL) to yield (R)-2,3-dihydroxy-isovalerate. In the isomerase reaction, S2AL is rearranged via a Mg-dependent methyl migration to produce 3-hydroxy-3-methyl-2-ketobutyrate (HMKB). In the reductase reaction, this 2-ketoacid undergoes a metal-dependent reduction by NADPH to yield (R)-2,3-dihydroxy-isovalerate.
  Evidence for the pathway: by sequence model
Step 2 of 4: Ketol-acid reductoisomerase (NADP(+)) 2, gene ilvC2 (BCE_1936), UniProt Q73A47, EC 1.1.1.86
  (2R)-2,3-dihydroxy-3-methylbutanoate + NADP(+) = (2S)-2-acetolactate + NADPH + H(+) [RHEA:22068]
  (2R,3R)-2,3-dihydroxy-3-methylpentanoate + NADP(+) = (S)-2-ethyl-2-hydroxy-3-oxobutanoate + NADPH + H(+) [RHEA:13493]
  Cofactors: Mg(2+)
  Evidence for the pathway: by sequence model
Step 3 of 4: Dihydroxy-acid dehydratase, gene ilvD (BCE_1937), UniProt Q9XBI3, EC 4.2.1.9
  (2R)-2,3-dihydroxy-3-methylbutanoate => 3-methyl-2-oxobutanoate + H2O [RHEA:24809]
  (2R,3R)-2,3-dihydroxy-3-methylpentanoate => (S)-3-methyl-2-oxopentanoate + H2O [RHEA:27694]
  Cofactors: [2Fe-2S] cluster, Mg(2+)
  Evidence for the pathway: by sequence model
